Caption: Schematic illustration of a molecular mechanism for AA effect on learning strategy. Red arrows denote the pathway under the inhibitory effect of AA; green arrows denote the reversal effect of Sp-cAMP; yellow arrows denote the pathways that did not affect by AA. AA, acute alcohol; HPC, the dorsal CA1 region of the hippocampus; DS, the dorsal striatum; Sp, Sp-cAMP. Place, place strategy; Response, response strategy.
Paper: Acute Low Alcohol Disrupts Hippocampus-Striatum Neural Correlate of Learning Strategy by Inhibition of PKA/CREB Pathway in Rats. Wei Sun, et al. Front Pharmacol. 2018;9:1439. PMC6291496, F6
Pathway figure: A molecular mechanism for AA effect on learning strategy
